Reaction: hydroxyalbendazole + Flavin + H2O = albendazole + Reduced flavin + O2
Not balanced or not checked.
Compounds:
- hydroxyalbendazole (MNXM1100493; chebi:140182), C12H15N3O3S, charge 0, SMILES COC(=O)NC1=NC2=CC(SCCCO)=CC=C2N1
- Flavin (MNXM729101; seedM:cpd11630), C12H9N4O2*, charge 0, SMILES [*]N1C2=CC(C)=C(C)C=C2N=C2C(=O)NC(=O)N=C21
- H2O (WATER; mnx:WATER), H2O, charge 0, SMILES [H]O[H]
- albendazole (MNXM3531; chebi:16664), C12H15N3O2S, charge 0, SMILES CCCSC1=CC=C2NC(NC(=O)OC)=NC2=C1
- Reduced flavin (MNXM728242; seedM:cpd21035), C12H11N4O2*, charge 0, SMILES [*]N1C2=CC(C)=C(C)C=C2NC2C(=O)NC(=O)N=C21
- O2 (MNXM735438; chebi:15379), O2, charge 0, SMILES O=O

The same reaction in each source database:
- ModelSEED: O2 + Albendazole + Reduced flavin = H2O + H+ + Flavin + hydroxyalbendazole

Names: albendazole monooxygenase (hydroxylating)
EC numbers: 1.14.14.74 (albendazole monooxygenase (hydroxylating))
Source identifiers: ModelSEED rxn46177
MetaNetX MNXR186728
